# Dgat2, diacylglycerol O-acyltransferase 2 (Mus musculus)

Lipid-related gene in the LIPID MAPS Proteome Database (LMP000320). Gene ID 67800. UniProt Q9DCV3.

Synonyms: 0610010B06Rik; ARAT; DGAT-2
Alternate names: diacylglycerol O-acyltransferase 2; diglyceride acyltransferase 2; retinol O-fatty-acyltransferase; diacylglycerol acyltransferase 2; acyl-CoA retinol O-fatty-acyltransferase
Map Location: 7 7 F1
EC Number: 2.3.1.20
Catalytic Activity: Acyl-CoA + 1,2-diacylglycerol = CoA + triacylglycerol.
Catalytic Activity: Acyl-CoA + retinol = CoA + retinyl ester.
Disruption Phenotype: Mice are lipopenic and die soon after birth, apparently from profound reductions in substrates for energy metabolism and from impaired permeability barrier function in the skin. {ECO:0000269 PubMed:14668353}.
Enzyme Regulation: Inhibited by niacin. {ECO:0000250}.
Function: Essential acyltransferase that catalyzes the terminal and only committed step in triacylglycerol synthesis by using diacylglycerol and fatty acyl CoA as substrates. Required for synthesis and storage of intracellular triglycerides. Probably plays a central role in cytosolic lipid accumulation. In liver, is primarily responsible for incorporating endogenously synthesized fatty acids into triglycerides. Functions also as an acyl-CoA retinol acyltransferase (ARAT) (By similarity). {ECO:0000250}.
Induction: In white adipose tissue, it is regulated by leptin. By insulin. Up-regulated in diabetic mice. Down-regulated upon fasting and replenished upon refeeding in adipose tissue and liver. Down-regulation in obese animals can reduce hepatic lipogenesis and hepatic steatosis as well as attenuate hyperlipidemia, thereby leading to an improvement in metabolic syndrome. {ECO:0000269 PubMed:12413942, ECO:0000269 PubMed:14521909, ECO:0000269 PubMed:16001399}.
Pathway: Glycerolipid metabolism; triacylglycerol biosynthesis.
Similarity: Belongs to the diacylglycerol acyltransferase family. {ECO:0000305}.
Subcellular Location: Endoplasmic reticulum membrane {ECO:0000250}; Multi-pass membrane protein {ECO:0000250}. Lipid droplet {ECO:0000250}.
Subunit: Forms multimeric complexes consisting of several DGAT2 subunits. {ECO:0000250}.
Tissue Specificity: Predominantly expressed in liver. Also expressed in testis. {ECO:0000269 PubMed:11481335}.
KEGG pathways: Fat digestion and absorption; Glycerolipid metabolism
Reactome pathways: Acyl chain remodeling of DAG and TAG
GO function: 2-acylglycerol O-acyltransferase activity (IDA); diacylglycerol O-acyltransferase activity (ISS); protein homodimerization activity (IPI); retinol O-fatty-acyltransferase activity (IEA)
GO process: cellular response to oleic acid (IMP); cellular triglyceride homeostasis (IMP); cholesterol homeostasis (IMP); diacylglycerol metabolic process (IDA); fat pad development (IMP); fatty acid homeostasis (IGI); glycerol metabolic process (IEA); lipid storage (IMP); long-chain fatty-acyl-CoA metabolic process (IDA); low-density lipoprotein particle clearance (IMP); regulation of plasma lipoprotein particle levels (IMP); triglyceride biosynthetic process (ISS)
GO component: endoplasmic reticulum (IDA); integral component of endoplasmic reticulum membrane (IDA); integral component of membrane (IDA); lipid particle (IEA); membrane (IDA); perinuclear region of cytoplasm (IDA)
Domains: Diacylglycerol acyltransferase